β-D-glucuronidase (Beta-glucuronidase, uidA, UniProt P05804)

Organism: Escherichia coli K-12
EC: 3.2.1.31
Copies in the complex: 4

Reactions catalysed:
Bilirubin diglucuronide + Water => Benzyl alcohol + D-glucopyranuronate
Bilirubin diglucuronide + Water => D-Glucuronic acid + Ribitol